Organism: Mus musculus
Source: CellChatDB v2

Ligand -> receptor pairs (+ joins subunits):
Ccl5 -> Ccr1 (secreted signaling; KEGG: mmu04060)
Ccl3 -> Ccr1 (secreted signaling; KEGG: mmu04060)
Ccl8 -> Ccr1 (secreted signaling; KEGG: mmu04060)
Ccl9 -> Ccr1 (secreted signaling; KEGG: mmu04060)
Ccl6 -> Ccr1 (secreted signaling; KEGG: mmu04060)
Ccl7 -> Ccr1 (secreted signaling; KEGG: mmu04060)
Ccl5 -> Ccr1l1 (secreted signaling; KEGG: mmu04060)
Ccl3 -> Ccr1l1 (secreted signaling; KEGG: mmu04060)
Ccl8 -> Ccr1l1 (secreted signaling; KEGG: mmu04060)
Ccl9 -> Ccr1l1 (secreted signaling; KEGG: mmu04060)
Ccl6 -> Ccr1l1 (secreted signaling; KEGG: mmu04060)
Ccl7 -> Ccr1l1 (secreted signaling; KEGG: mmu04060)
Ccl8 -> Ccr2 (secreted signaling; KEGG: mmu04060)
Ccl6 -> Ccr2 (secreted signaling; KEGG: mmu04060)
Ccl7 -> Ccr2 (secreted signaling; KEGG: mmu04060)
Ccl2 -> Ccr2 (secreted signaling; KEGG: mmu04060)
Ccl12 -> Ccr2 (secreted signaling; KEGG: mmu04060)
Ccl27a -> Ccr2 (secreted signaling; KEGG: mmu04060)
Ccl27b -> Ccr2 (secreted signaling; KEGG: mmu04060)
Ccl5 -> Ccr3 (secreted signaling; KEGG: mmu04060)
Ccl6 -> Ccr3 (secreted signaling; KEGG: mmu04060)
Ccl7 -> Ccr3 (secreted signaling; KEGG: mmu04060)
Ccl11 -> Ccr3 (secreted signaling; KEGG: mmu04060)
Ccl24 -> Ccr3 (secreted signaling; KEGG: mmu04060)
Ccl26 -> Ccr3 (secreted signaling; KEGG: mmu04060)
Ccl28 -> Ccr3 (secreted signaling; KEGG: mmu04060)
Ccl27a -> Ccr3 (secreted signaling; KEGG: mmu04060)
Ccl27b -> Ccr3 (secreted signaling; KEGG: mmu04060)
Ccl17 -> Ccr4 (secreted signaling; KEGG: mmu04060)
Ccl22 -> Ccr4 (secreted signaling; KEGG: mmu04060)
Ccl5 -> Ccr4 (secreted signaling; KEGG: mmu04060)
Ccl4 -> Ccr5 (secreted signaling; KEGG: mmu04060)
Ccl5 -> Ccr5 (secreted signaling; KEGG: mmu04060)
Ccl3 -> Ccr5 (secreted signaling; KEGG: mmu04060)
Ccl8 -> Ccr5 (secreted signaling; KEGG: mmu04060)
Ccl20 -> Ccr6 (secreted signaling; KEGG: mmu04060)
Ccl19 -> Ccr7 (secreted signaling; KEGG: mmu04060)
Ccl21 -> Ccr7 (secreted signaling; KEGG: mmu04060)
Ccl21a -> Ccr7 (secreted signaling; KEGG: mmu04060)
Ccl21b -> Ccr7 (secreted signaling; KEGG: mmu04060)
Ccl21d -> Ccr7 (secreted signaling; KEGG: mmu04060)
Ccl21f -> Ccr7 (secreted signaling; KEGG: mmu04060)
Ccl21e -> Ccr7 (secreted signaling; KEGG: mmu04060)
Ccl19 -> Ackr4 (secreted signaling; KEGG: mmu04060)
Ccl21 -> Ackr4 (secreted signaling; KEGG: mmu04060)
Ccl21a -> Ackr4 (secreted signaling; KEGG: mmu04060)
Ccl21b -> Ackr4 (secreted signaling; KEGG: mmu04060)
Ccl21d -> Ackr4 (secreted signaling; KEGG: mmu04060)
Ccl21f -> Ackr4 (secreted signaling; KEGG: mmu04060)
Ccl21e -> Ackr4 (secreted signaling; KEGG: mmu04060)
Ccl1 -> Ccr8 (secreted signaling; KEGG: mmu04060)
Ccl25 -> Ccr9 (secreted signaling; KEGG: mmu04060)
Ccl25 -> Ackr4 (secreted signaling; KEGG: mmu04060)
Ccl28 -> Ccr10 (secreted signaling; KEGG: mmu04060)
Ccl27a -> Ccr10 (secreted signaling; KEGG: mmu04060)
Ccl27b -> Ccr10 (secreted signaling; KEGG: mmu04060)
Ccl1 -> Ackr4 (secreted signaling; KEGG: mmu04060)
Ccl8 -> Ackr4 (secreted signaling; KEGG: mmu04060)
Ccl1 -> Ackr1 (secreted signaling; PMID 26740381)
Ccl2 -> Ackr1 (secreted signaling; PMID 26740381)
Ccl2 -> Ackr2 (secreted signaling; PMID 26740381)
Ccl3 -> Ackr2 (secreted signaling; PMID 26740381)
Ccl4 -> Ackr2 (secreted signaling; PMID 26740381)
Ccl5 -> Ackr1 (secreted signaling; PMID 26740381)
Ccl5 -> Ackr2 (secreted signaling; PMID 26740381)
Ccl7 -> Ackr1 (secreted signaling; PMID 26740381)
Ccl8 -> Ackr1 (secreted signaling; PMID 26740381)
Ccl11 -> Ackr1 (secreted signaling; PMID 26740381)
Ccl11 -> Ackr2 (secreted signaling; PMID 26740381)
Ccl22 -> Ackr2 (secreted signaling; PMID 26740381)
Ccl24 -> Ackr2 (secreted signaling; PMID 26740381)
Ccl26 -> Ackr2 (secreted signaling; PMID 26740381)
Ccl17 -> Ackr1 (secreted signaling; PMID 26740381)
Ccl17 -> Ackr2 (secreted signaling; PMID 26740381)

Ligand-side genes: Ccl1 (C-C motif chemokine 1); Ccl11 (Eotaxin); Ccl12 (C-C motif chemokine 12); Ccl17 (C-C motif chemokine 17); Ccl19 (C-C motif chemokine 19); Ccl2 (C-C motif chemokine 2); Ccl20 (C-C motif chemokine 20); Ccl21; Ccl21a (C-C motif chemokine 21a); Ccl21b (C-C motif chemokine 21b); Ccl21d; Ccl21e; Ccl21f; Ccl22 (C-C motif chemokine 22); Ccl24 (C-C motif chemokine 24); Ccl25 (C-C motif chemokine 25); Ccl26; Ccl27a; Ccl27b; Ccl28 (C-C motif chemokine 28); Ccl3 (C-C motif chemokine 3); Ccl4 (C-C motif chemokine 4); Ccl5 (C-C motif chemokine 5); Ccl6 (C-C motif chemokine 6); Ccl7 (C-C motif chemokine 7); Ccl8 (C-C motif chemokine 8); Ccl9 (C-C motif chemokine 9)
Receptor genes: Ackr1 (Atypical chemokine receptor 1); Ackr2 (Atypical chemokine receptor 2); Ackr4 (Atypical chemokine receptor 4); Ccr1 (C-C chemokine receptor type 1); Ccr10 (C-C chemokine receptor type 10); Ccr1l1 (C-C chemokine receptor 1-like protein 1); Ccr2 (C-C chemokine receptor type 2); Ccr3 (Probable C-C chemokine receptor type 3); Ccr4 (C-C chemokine receptor type 4); Ccr5 (C-C chemokine receptor type 5); Ccr6 (C-C chemokine receptor type 6); Ccr7 (C-C chemokine receptor type 7); Ccr8 (C-C chemokine receptor type 8); Ccr9 (C-C chemokine receptor type 9)

Signalling family: CCL signalling